5,6,7,8-tetrahydromethanopterin biosynthesis in Methanoculleus marisnigri (strain ATCC 35101 / DSM 1498 / JR1)

Class: Cofactor biosynthesis

Member: GTP cyclohydrolase MptA, gene mptA (Memar_2173), UniProt A3CXJ6, EC 3.5.4.39
  GTP + H2O = 7,8-dihydroneopterin 2',3'-cyclic phosphate + formate + diphosphate + H(+) [RHEA:25860]
  Cofactors: Fe(2+)
  Evidence for the pathway: by sequence model
